Two phosphatidylinositol 3-kinase (PtdIns3K) complexes in yeast
An Overview of the Molecular Mechanism of Autophagy. Zhifen Yang, et al. Curr Top Microbiol Immunol. ;335:1-32. PMC2832191, F5

Two phosphatidylinositol 3-kinase (PtdIns3K) complexes in yeast. Each complex contains three common components, Vps15, Vps34, and Vps30/Atg6. Vps34 is the PtdIns3K enzyme, and Vps15 is thought to be a regulatory component; the function of Vps30/Atg6 is not known. In addition, each complex contains another specific component, Atg14 (complex I) or Vps38 (complex II), which is thought to act as a connector between Vps30 and Vps15–Vps34. Complex I functions in autophagy and the Cvt pathway, whereas complex II acts in the Vps pathway, including the CPY and MVB pathways. This figure is modified from Fig. 5a of
